Pathway figure: Strategies in regulating glioblastoma signaling pathways and anti-invasion therapy
Paper: Strategies in regulating glioblastoma signaling pathways and anti-invasion therapy. Eunok Jung, et al. PLoS One. 2019;14(4):e0215547. PMC6476530, F1
Automatic matches of the figure's words to Homo sapiens gene names (unchecked): CAB39, TSC1, CDKN2D, CDKN2B, TSC2, MTOR, CDH1, PLK1

Caption: (A) Detailed schematic diagram of cellular decision of proliferation and migration in glioblastoma []. (B) Block diagram of the theoretical model representing glucose (G) regulation on miR-451 (M), AMPK (A), mTOR (R) with the signaling pathway to the cell cycle dynamics and the drug (D) suppressing the inhibition of mTOR by AMPK.
